Pathway figure: IL-1B signaling pathway in CXCR3-mediated MSC transendothelial migration
Paper: Interleukin-1β induces CXCR3-mediated chemotaxis to promote umbilical cord mesenchymal stem cell transendothelial migration. Yu-Chien Guo, et al. Stem Cell Res Ther. 2018;9:281. PMC6202827, Fig. 7
Automatic matches of the figure's words to Homo sapiens gene names (unchecked): IL1B, MSC, CXCL9, CXCR3

Caption: Schematic diagram of IL-1β signaling pathway in CXCR3-mediated MSC transendothelial migration. A schematic diagram depicts the proposed role of IL-1β signaling pathway in MSC transendothelial migration. The process of cell migration is initiated by IL-1β through p38 MAPK-induced expression of CXCR3 in MSCs in response to CXCL9
